Compound: Diniconazole
KEGG compound C18720

[Properties]
Formula: C15H17Cl2N3O
Exact mass: 325.0749
Mol weight: 326.22

[Classification]
Pesticides > Pesticides > Fungicides > Conazole fungicides

[Cross-references]
CAS: 83657-24-3
PubChem: 124489394
ChEBI: 81913
